Hibadh (MGI:MGI:1889802)
GO-CAM causal activity model. Organism: Mus musculus.

Other statements:
- Hibadh (located in mitochondrion (part of brain)) [PMID 14651853]
- Hibadh (located in mitochondrion (part of heart)) [PMID 14651853]
- Hibadh (located in mitochondrion (part of liver)) [PMID 14651853]
- Hibadh (located in mitochondrion (part of metanephros)) [PMID 14651853]
- Hibadh (located in mitochondrion) [PMID 18614015]